Exchange with the environment in Caenorhabditis elegans
Subsystem of Yilmaz2016 - Genome scale metabolic model - Caenorhabditis elegans (iCEL1273) (BioModels MODEL1604210000), a genome-scale metabolic model of Caenorhabditis elegans. It holds 240 reactions.

Boundary reactions, extracellular, leaves the system: Pyridoxine; Pyridoxal; Pyridoxamine; Cob(I)alamin; Adenosylcobalamin; Beta cyanoalanine; D-Gluconate; (S)-2-Hydroxyglutarate; Thiamin; Riboflavin; sedoheptulose; (R)-Pantothenate; N-Acetyl-D-glucosamine; Lipopolysaccharide (bacteria); Peptidoglycan subunit of bacteria; Outer section of lipopolysaccharide (bacteria); KDO(2)-lipid (A); Protein component of bacterial diet; L-Cysteine; DNA component of bacterial diet; RNA component of bacterial diet; (S)-3-Hydroxybutanoate; beta-Alanine; Phosphatidylglycerol (bacteria); Phosphatidylethanolamine (bacteria); Nicotinamide; L-Asparagine; Maltose; Phosphatidylcholine; Xanthosine; 5-Hydroxyindoleacetate; D-Mannose; Citrate; Cholate; Phenethylamine; S-Adenosyl-L-methionine; Selenomethionine; Peptide; Bicarbonate; Flavin adenine dinucleotide oxidized; Histamine; Ammonium; 7-alpha,27-Dihydroxycholesterol; trimethylamine; D-Glucarate; Phosphatidylethanolamine; Indole-3-acetate; Phosphatidylserine (bacteria); H+; Cardiolipin (bacteria); glycogen; Urea; Sucrose; O-Acetyl-L-serine; Sodium; glycocholate; Cytidine; 2-Phenylacetamide; Xylitol; Retinol; Oxidized glutathione; D-Galactose; Fumarate; L-Leucine; D-Ribose; cAMP; Selenite; Trehalose; Peptidyl-L-lysine; Glycolate; D-Glucosamine; Spermine; 3-Methylimidazoleacetic acid; D-Glucuronate; Soluble pool in bacterial diet; 7-alpha,25-Dihydroxycholesterol; Ethanol; Glycine; D-Glucose; Protoheme; Acetate; hydroxide ion; delta 4 dafachronic acid; L-Allo-threonine; L-Histidine; Putrescine; myo-Inositol; D-3-Amino-isobutanoate; D-Alanine; Methanol; Selenate; Glycolaldehyde; L-sulfolactate; Serotonin; Hypoxanthine; Superoxide anion; Sphingosine 1-phosphate; Methylglyoxal; Norepinephrine; Cys-Gly; Guanosine; Iodide; Xanthine; 3,4-Dihydroxyphenylethyleneglycol; Dopamine; L-3-Amino-isobutanoate; L-Threonine; Pyruvate; Hydrogen peroxide; 2-Oxoglutarate; L-Glutamate; L-Carnitine; L-Valine; Cellobiose; L-Lactate; Cholesterol; L-Arabinose; Uracil; Selenocysteine; Molybdate; Nicotinate; D-Lactate; Deoxyadenosine; 5alpha-Dihydrotestosterone; Spermidine; Acetylcholine; Glycine betaine; N-Methylhistamine; Random peptide (special aminoacid carrier); CO2; sphingosylphosphorylcholine; Phosphatidylserine; Ubiquinone-8; N-Acetyl-D-galactosamine; Taurine; Lactose; tetradecanoate (n-C14:0); D-Xylose; Sulfate; Thiosulfate; Hexadecanoate (n-C16:0); 5-Hydroxy-L-tryptophan; 4-Hydroxyphenylacetate; Adenosine 3',5'-bisphosphate; Glycerol; L-Isoleucine; Choline; Formate; D-Aspartate; Retinoate.

Boundary reactions, extracellular, leaves the system: Bilirubin; octadecanoate (n-C18:0); Androsterone; Deoxyuridine; taurocholic acid; 5,6,7,8-Tetrahydrofolate; 2-Hydroxyphenylacetate; phospholipid component of E. coli diet; 3-mercaptolactate-cysteine disulfide; Sphinganine 1-phosphate; 1-Methylnicotinamide; potassium; Vaccenic acid; androsterone glucuronide; 4-Aminobutanoate; L-Lysine; L-Alanine; Succinate; Melibiose; Propionate (n-C3:0); Octopamine; Fe2+; L-Aspartate; Acetoacetate; N2-Acetyl-L-ornithine; ADPribose; D-Sorbitol; retinoyl glucuronide; L-Arabinitol; Testosterone; Hydrogen cyanide; L-Glutamine; Deoxyinosine; D-Fructose; Deoxyguanosine; L-Arginine; L-Tyrosine; Bilirubin beta-diglucuronide; Deoxycytidine; Thiocyanate; Prostaglandin E2; Deoxyribose; Galactitol; Histone-L-Lysine; Acetaldehyde; Folate; Thymine; Xanthurenic acid; L-Methionine; Ornithine; L-Tryptophan; L-Phenylalanine; linoleic acid (all cis C18:2) n-6; 5-Methyltetrahydrofolate; beta-Carotene; enol-Phenylpyruvate; Propylene glycol; Stachyose; Guanine; globoside; L-Ascorbate; Adenine; arachidonic acid; Dehydroascorbate; NMN; Thymidine; dTTP; L-Proline; L-Malate; Adenosine; Inosine; 2-Hydroxybutyrate; Thiamine diphosphate; 3,4-Dihydroxy-L-phenylalanine; alpha-Ketoglutaramate; L-Serine; Urate; Uridine; Prostaglandin D2; D-Glucosamine 6-phosphate; Ceramide 1-phosphate; 1-Acyl-sn-glycero-3-phosphoglycerol; 1-Acyl-sn-glycero-3-phosphoserine; 5-Formyltetrahydrofolate; FMN; Chloride; 3',5'-Cyclic GMP.

Boundary reactions, extracellular, both ways: Phosphate; H2O; O2.